TYR1 (SGD:S000000370)
GO-CAM causal activity model. Organism: Saccharomyces cerevisiae S288C.

Annotated activities:
- TYR1 acts in L-tyrosine biosynthetic process [PMID 30771296]
- TYR1 has prephenate dehydrogenase (NAD+) activity [PMID 2697638, PMID 30771296]
Other statements:
- TYR1 (located in cytoplasm) [PMID 14562095]